# hexose-6-phosphate:phosphate antiporter (Hexose phosphate transport protein, uhpT, UniProt P0AGC0)

Organism: Escherichia coli K-12

## Transport
β-D-fructofuranose 6-phosphate: Periplasmic Space => Cytosol; Phosphate: Periplasmic Space <= Cytosol; transporter in Inner Membrane
β-D-Glucose 6-phosphate: Periplasmic Space => Cytosol; Phosphate: Periplasmic Space <= Cytosol; transporter in Inner Membrane

## Function
Involved in transmembrane transport. Transport protein for sugar phosphate uptake.